# Adrenomedullin receptor AM1 complex
Type: complex
Organism: Homo sapiens
Identifier: SIGNOR-C664
Members: RAMP2, CALCRL

Targets:
1. Adrenomedullin receptor AM1 complex (complex) up-regulates the activity of GNAS by binding. PMID 12196109